Phosphotransferase system (PTS) (ec02060)

Organism: Escherichia coli K-12 MG1655
Source: ECMDB

Proteins
Heat-responsive suppressor hrsA (hrsA, b0731, P54745); Multiphosphoryl transfer protein 1 (fryA, b2383, P77439); Multiphosphoryl transfer protein 2 (ptsA, b3947, P32670); N,N'-diacetylchitobiose permease IIC component (chbC, b1737, P17334); N,N'-diacetylchitobiose-specific phosphotransferase enzyme IIA component (chbA, b1736, P69791); N,N'-diacetylchitobiose-specific phosphotransferase enzyme IIB component (chbB, b1738, P69795); Nitrogen regulatory protein (ptsN, b3204, P69829); PTS system beta-glucoside-specific EIIBCA component (bglF, b3722, P08722); Phosphocarrier protein HPr (ptsH, b2415, P0AA04); Phosphocarrier protein NPr (ptsO, b3206, P0A9N0); Phosphoenolpyruvate-protein phosphotransferase (ptsI, b2416, P08839); Phosphoenolpyruvate-protein phosphotransferase ptsP (ptsP, b2829, P37177)

Metabolites
2(alpha-D-Mannosyl)-D-glycerate; Arbutin 6-phosphate; Ascorbic acid; Cellobiose; D-Galactosamine; D-Galactosamine 6-phosphate; D-Glucose; D-Maltose; D-Mannose; Fructose 1-phosphate; Galactitol; Galactitol 1-phosphate; Glucosamine; Glucosamine 6-phosphate; L-Ascorbate 6-phosphate; Mannitol; Mannose 6-phosphate; N-Acetyl-D-Glucosamine 6-Phosphate; N-Acetyl-D-galactosamine 6-phosphate; N-Acetyl-D-glucosamine; N-Acetyl-D-muramoate; N-Acetyl-b-D-galactosamine; N-Acetylmuramic acid 6-phosphate; Nitrogen; Phosphoenolpyruvic acid; Pyruvic acid; Salicin; Salicin 6-phosphate; Sorbitol; Sorbitol-6-phosphate; Sucrose; Sucrose-6-phosphate; Sugar phosphate; Trehalose; Trehalose 6-phosphate; Ubiquinol-8; alpha,alpha-Trehalose 6-phosphate; alpha-Lactose